Signaling by MRAS-complex mutants

Organism: Homo sapiens
Source: Reactome R-HSA-9660537

Part of: Oncogenic MAPK signaling
Sub-pathways:
- SHOC2 M1731 mutant abolishes MRAS complex function
- Gain-of-function MRAS complexes activate RAF signaling

A complex of MRAS, SHOC2 and the phosphatase PP1 contributes to the activation of RAF proteins by removing an inhibitory phosphorylation that mediates binding to 14-3-3 (also known as YWHAB) proteins (Rodriguez-Viciano et al, 2006; Young et al, 2013;reviewed in Simanshu et al, 2017; Lavoie and Therrien, 2015). Activating and inactivating mutations in each of the components of this dephosphorylating complex have been identified in RASopathies as well as at low frequency in some cancers (Cordeddu et al, 2009; Hannig et al, 2014; Gripp et al, 2016; Higgin et al, 2017; Motta et al, 2016; Motta et al, 2019a,b).
Evidence (PubMed): 28666118, 25137548, 25907612, 31059601, 31108500, 24211266, 16630891, 27466182, 28289718, 19684605, 27264673

Genes (sub-pathways included) (8): ARAF, BRAF, MRAS, PPP1CB, PPP1CC, RAF1, SHOC2, YWHAB